Target: LEMD3
Organism: Homo sapiens
Identifier: Q9Y2U8
Protein name: Inner nuclear membrane protein Man1

Regulation collected from pathway and interaction resources:
FOXP3 (Forkhead box protein P3) regulates transcription of LEMD3 [HTRIdb; PMID 20554955]
Binding partners, no direction known: SMAD3 [HINT, InnateDB; PMID 19917253, 33961781, 18729074]; SMAD9 [HINT, HPRD, HuRI, IntAct, Lit-BM-17, SPIKE; PMID 33961781, 15231748, 32296183, 26186194]

Intercellular roles and location: intracellular, transmembrane